microRNA: hsa-miR-6723-5p
Species: Homo sapiens
Database: miRTarBase
Content: experimentally tested microRNA to target interactions; genes are those of the organism named

Weak evidence from HITS-CLIP, PMID 19536157 (2):
ADAMTS15, COL5A3

Weak evidence from HITS-CLIP, PMID 23313552 (2):
PER2 ACBD5

Weak evidence from HITS-CLIP, PMID 23824327 (6):
CCDC90B, EID1, FBXO25, KLHL23, RALGAPB, TMEM50A

Weak evidence from PAR-CLIP, PMID 20371350 (1):
ATXN3

Weak evidence from PAR-CLIP, PMID 22012620 (1):
B3GALT5

Weak evidence from PAR-CLIP, PMID 22100165 (2):
PSG11 PSG3

Weak evidence from PAR-CLIP, PMID 23592263 (1):
- UBN2 (ubinuclein 2)

Weak evidence from PAR-CLIP, PMID 26701625 (1):
ZNF609
